Ligand: Col7a1
Organism: Mus musculus
Protein name: Collagen alpha-1(VII) chain

Receptors in cell-cell communication lists:
1. Itga2 (Integrin alpha-2): listed by Cain 2020, OmniPath ligrecextra, Skelly 2018; PMID 32196115
2. Itgb1 (Integrin beta-1): listed by Cain 2020, OmniPath ligrecextra, Skelly 2018; PMID 32196115
3. Itga1+Itgb1: listed by LIANA mouse consensus
4. Itga10+Itgb1: listed by LIANA mouse consensus
5. Itga11+Itgb1: listed by LIANA mouse consensus
6. Itga2+Itgb1: listed by LIANA mouse consensus